Ca2+/Calcineurin/NFAT signalling pathway in osteoblastogenesis
The role of Ca2+/Calcineurin/NFAT signalling pathway in osteoblastogenesis. Ranyue Ren, et al. Cell Prolif. 2021 Nov;54(11):e13122. PMC8560623, F2

Brief schematic diagram of Ca2+/CaN/NFAT signalling pathway. Each globular domain of CaM has a pair of Ca2+ binding sequences, CaM exposes a hydrophobic surface after binding Ca2+. CaN is composed of catalytic subunit (CnA) and regulatory subunit (CnB). CnB is capable to bind Ca2+, CnA contains phosphatase domain (catalytic domain), CnB binding domain, CaM binding domain and autoinhibitory domain, the CaM binding domain can be combined with the hydrophobic surface of CaM and be regulated by it. In the resting state, autoinhibitory domain covers the phosphatase domain, the binding of Ca2+ with CnB and CaM/CaM with CnA make autoinhibitory domain separate itself from phosphatase domain, and CaN is then activated. Activated CaN dephosphorylates the serine residues of the NFAT regulatory domain, exposing the nuclear localization sequence, thereby promoting its transfer from the cytoplasm to the nucleus, and acting as a transcription factor in the nucleus to further cause the transcription of NFAT‐dependent genes
